# References for The ATP:ADP Antiporter (AAA) Family (TC 2.A.12)

Alexeyev, M.F. and H.H. Winkler. (1999). Membrane topology of the Rickettsia prowazekii ATP/ADP translocase revealed by novel dual pho-lac reporters. J. Mol. Biol. 285: 1503-1513.
Audia, J.P., and Winkler H.H. (2006). Study of the five Rickettsia prowazekii proteins annotated as ATP/ADP translocases (Tlc): Only Tlc1 transports ATP/ADP, while Tlc4 and Tlc5 transport other ribonucleotides. J. Bacteriol. 188: 6261-6268.
Conrath, U., C. Linke, W. Jeblick, P. Geigenberger, W.P. Quick, and H.E. Neuhaus. (2003). Enhanced resistance to Phytophthora infestans and Alternaria solani in leaves and tubers, respectively, of potato plants with decreased activity of the plastidic ATP/ADP transporter. Planta 217: 75-83.
Daugherty, R.M., N. Linka, J.P. Audia, C. Urbany, H.E. Neuhaus, and H.H. Winkler. (2004). The nucleotide transporter of Caedibacter caryophilus exhibits an extended substrate spectrum compared to the analogous ATP/ADP translocase of Rickettsia prowazekii. J. Bacteriol. 186: 3262-3265.
Fisher, D.J., R.E. Fernández, and A.T. Maurelli. (2013). Chlamydia trachomatis Transports NAD via the Npt1 ATP/ADP Translocase. J. Bacteriol. 195: 3381-3386.
Haferkamp, I., S. Schmitz-Esser, M. Wagner, N. Neigel, M. Horn, and H.E. Neuhaus. (2006). Tapping the nucleotide pool of the host: novel nucleotide carrier proteins of Protochlamydia amoebophila. Mol. Microbiol. 60: 1534-1545.
Kampfenkel, K., T. Möhlmann, O. Batz, M.V. Montagu, D. Inze, and H.E. Neuhaus. (1995). Molecular characterization of an Arabidopsis thaliana cDNA encoding a novel putative adenylate translocator of higher plants. FEBS Lett. 374: 351-355.
Linke, C., U. Conrath, W. Jeblick, T. Betsche, A. Mahn, K. Düring, and H.E. Neuhaus. (2002). Inhibition of the plastidic ATP/ADP transporter protein primes potato tubers for augmented elicitation of defense responses and enhances their resistance against Erwinia carotovora. Plant Physiol. 129: 1607-1615.
Möhlmann, T., J. Tjaden, C. Schwöppe, H.H. Winkler, K. Kampfenkel, and H.E. Neuhaus. (1998). Occurrence of two plastidic ATP/ADP transporters in Arabidopsis thaliana L.--molecular characterisation and comparative structural analysis of similar ATP/ADP translocators from plastids and Rickettsia prowazekii. Eur J Biochem 252: 353-359.
Neuhaus, H.E., E. Thom, T. Möhlmann, M. Steup, and K. Kampfenkel. (1997). Characterization of a novel eukaryotic ATP/ADP translocator located in the plastid envelope of Arabidopsis thaliana L. Plant J. 11: 73-82.
Plano, G.V. and H.H. Winkler. (1991). Identification and initial topological analysis of the Rickettsia prowazekii ATP/ADP translocase. J. Bacteriol. 173: 3389-3396
Schmitz-Esser, S., I. Haferkamp, S. Knab, T. Penz, M. Ast, C. Kohl, M. Wagner, and M. Horn. (2008). Lawsonia intracellularis contains a gene encoding a functional rickettsia-like ATP/ADP translocase for host exploitation. J. Bacteriol. 190: 5746-5752.
Tjaden, J., H.H. Winkler, C. Schwöppe, M. Van Der Laan, T. Möhlmann, and H.E. Neuhaus. (1999). Two nucleotide transport proteins in Chlamydia trachomatis, one for net nucleoside triphosphate uptake and the other for transport of energy. J. Bacteriol. 181: 1196-1202.
Trentmann, O., B. Jung, H.E. Neuhaus, and I. Haferkamp. (2008). Nonmitochondrial ATP/ADP transporters accept phosphate as third substrate. J. Biol. Chem. 283: 36486-36493.
Trentmann, O., M. Horn, A.C. van Scheltinga, H.E. Neuhaus, and I. Haferkamp. (2007). Enlightening energy parasitism by analysis of an ATP/ADP transporter from chlamydiae. PLoS. Biol 5: e231.
Tsaousis, A.D., E.R. Kunji, A.V. Goldberg, J.M. Lucocq, R.P. Hirt, and T.M. Embley. (2008). A novel route for ATP acquisition by the remnant mitochondria of Encephalitozoon cuniculi. Nature 453: 553-556.
Vahling, C.M., Y. Duan, and H. Lin. (2010). Characterization of an ATP translocase identified in the destructive plant pathogen "Candidatus Liberibacter asiaticus". J. Bacteriol. 192: 834-840.
Williamson, L.R., G.V. Plano, H.H. Winkler, D.C. Krause, and D.O. Wood. (1989). Nucleotide sequence of the Rickettsia prowazekii ATP/ADP translocase-encoding gene. Gene 80: 260-278.
Winkler, H.H. (1976). Rickettsial permeability. An ADP-ATP transport system. J. Biol. Chem. 251: 389-396.
Winkler, H.H. and H.E. Neuhaus. (1999). Non-mitochondrial ATP transport. Trends Biol. Sci. 24: 64-68.
Winkler, H.H., R. Daugherty, and F. Hu. (1999). Rickettsia prowazekii transports UMP and GMP, but not CMP, as building blocks for RNA synthesis. J. Bacteriol. 181: 3238-3241.